Reaction: NADP+ + (R)-3-(4-Hydroxyphenyl)lactate <-> H+ + NADPH + 3-(4-Hydroxyphenyl)pyruvate (SABIO-RK)